collagen type IV alpha
KEGG ortholog K06237
Symbol: COL4A

## Pathways
* PI3K-Akt signaling pathway (map04151)
* Cornified envelope formation (map04382)
* Focal adhesion (map04510)
* ECM-receptor interaction (map04512)
* Integrin signaling (map04518)
* Cytoskeleton in muscle cells (map04820)
* Relaxin signaling pathway (map04926)
* AGE-RAGE signaling pathway in diabetic complications (map04933)
* Protein digestion and absorption (map04974)
* Amoebiasis (map05146)
* Human papillomavirus infection (map05165)
* Pathways in cancer (map05200)
* Small cell lung cancer (map05222)

## Diseases
* Hereditary angiopathy with nephropathy, aneurysms, and muscle cramps (HANAC) (H00579)
* Alport syndrome (H00581)
* Benign familial hematuria (H00582)
* Porencephaly (H00839)
* Brain small vessel disease (H00877)
* Deafness, X-linked (H01209)
* Uterine leiomyoma (H01640)
* Autosomal dominant pontine microangiopathy and leukoencephalopathy (H02718)
* Retinal arterial tortuosity (H02880)

## Functional classification
* KEGG Orthology (KO) > Brite Hierarchies > Protein families: signaling and cellular processes > Exosome
* KEGG Orthology (KO) > Brite Hierarchies > Protein families: signaling and cellular processes > Glycosaminoglycan binding proteins
* Exosome > Exosomal proteins > Exosomal proteins of other cancer cells
* Glycosaminoglycan binding proteins > Heparan sulfate / Heparin > Extracellular matrix molecules

## Genes in model organisms
* Homo sapiens (human): COL4A1, COL4A2, COL4A3, COL4A4, COL4A5, COL4A6
* Mus musculus (house mouse): Col4a1, Col4a2, Col4a3, Col4a4, Col4a5, Col4a6
* Drosophila melanogaster (fruit fly): vkg, Col4a1
* Caenorhabditis elegans (nematode): let-2
* Rattus norvegicus (rat): Col4a1, Col4a2, Col4a3, Col4a5, Col4a6
* Danio rerio (zebrafish): col4a5, col4a3, col4a2, col4a6, col4a1, col4a4

## Cross-references
* GO: 0030020

## References
* Colorado PC et al. Anti-angiogenic cues from vascular basement membrane collagen. Cancer Res 60:2520-6 (2000)
* Brazel D et al. Completion of the amino acid sequence of the alpha 1 chain of human basement membrane collagen (type IV) reveals 21 non-triplet interruptions located within the collagenous domain. Eur J Biochem 168:529-36 (1987) PMID:3311751
